enabled by gnrh2 Drer
Organism: Danio rerio
Type: Gene Ontology causal activity model

Activities:
1. activity of gnrh2 [PMID 30951724]
   is causally upstream of or within regulation of feeding behavior [PMID 30951724]

Gene products: gnrh2